# EIF4A1
Type: protein
Organism: Homo sapiens
Identifier: P60842
Protein name: Eukaryotic initiation factor 4A-I

Curated causal relations that act on it:
- EIF4B (Eukaryotic translation initiation factor 4B) up-regulates the activity of EIF4A1 by binding.
  Evidence (PMID 11418588; in vitro): Either eIF4B or eIF4H stimulated the initial rate and amplitude of eIF4A-dependent duplex unwinding, and the magnitude of stimulation is dependent on duplex stability
- EIF4H (Eukaryotic translation initiation factor 4H) up-regulates the activity of EIF4A1 by binding.
  Evidence (PMID 11418588; in vitro): Either eIF4B or eIF4H stimulated the initial rate and amplitude of eIF4A-dependent duplex unwinding, and the magnitude of stimulation is dependent on duplex stability
- Unii-2ewn8Z05CN (chemical) down-regulates the activity of EIF4A1 by chemical inhibition.
  Evidence (PMID 32470302; Homo sapiens): Design of Development Candidate eFT226, a First in Class Inhibitor of Eukaryotic Initiation Factor 4A RNA Helicase